Pathway figure: All About (NK Cell-Mediated) Death in Two Acts and an Unexpected Encore: Initiation, Execution and Activation of Adaptive Immunity
Paper: All About (NK Cell-Mediated) Death in Two Acts and an Unexpected Encore: Initiation, Execution and Activation of Adaptive Immunity. Ariel Ramírez-Labrada, et al. Front Immunol. 2022;13:896228. PMC9149431, F3
Candidate Homo sapiens genes, from OCR of the figure and alias matching: TRAF2, CYLD, TRADD, FAS, MLKL, FADD, BID
Candidate Mus musculus genes, from OCR of the figure and alias matching: Fasl, Gzmc, Traf2, Cyld, Tradd, Fas, Mlkl, Fadd, Bid, Cyl

Caption: NK cell cytotoxicity is mediated by the release of cytotoxic granules and death ligands. Cytotoxic granules secretion containing perforin induces pore formation, allowing internalization of granzyme (gzm). Gzm initiates apoptosis cleaving intracellular substrates such as effectors caspase-3 and caspase-7. In addition, gzmB can cleave the BH3-only protein Bid to generate the truncated t-Bid or the anti-apoptotic protein Mcl-1 to release Bim initiating the mitochondria outer membrane permeabilization (a process known as MOMP), the release of cytochrome c and other proapoptotic factors promote the formation of the apoptosome, caspase 9 activation, and the full activation of caspase-3 and -7 to execute the apoptotic process. Gzms and Caspases can also cleave and activate gasdermins (GSDMs), linking apoptosis to pyroptosis or directly activating pyroptosis. Membrane or soluble death ligands (TNF-α, FasL and TRAIL) can induce cell death through their death receptor (TNFR1, Fas, and DR4/DR5, respectively). Ligand-receptor interaction generates receptor trimerization and its intracellular death domains clustering inducing Complex I (CYLD, TRAF2, cIAP1/2, TRADD, RIP1) formation in the case of TNFR1. RIP1 de-ubiquitination induces Complex IIa formation. However, Fas or TRAIL death ligands trimerization promotes the death-inducing signalling complex (DISC) formation, which is similar to Complex IIa in conformation and performance. In the DISC or Complex IIa, Caspase-8 auto-cleaves leading to apoptosis pathway (involving Bid and/or caspase-3), while caspase-8 inactivation induces Complex IIa transformation in IIb, which drives phosphorylated-RIP3 and MLKL ion pore-forming, resulting in ion disbalance and necroptosis cell death.
